Glycolysis in Haemophilus influenzae (strain PittGG)

Class: Carbohydrate degradation

Sub-pathway: D-glyceraldehyde 3-phosphate and glycerone phosphate from D-glucose
Step 2 of 4: Glucose-6-phosphate isomerase, gene pgi (CGSHiGG_00035), UniProt A5UED2, EC 5.3.1.9
  alpha-D-glucose 6-phosphate = beta-D-fructose 6-phosphate [RHEA:11816]
  Location: Cytoplasm
  Function: Catalyzes the reversible isomerization of glucose-6-phosphate to fructose-6-phosphate.
  Evidence for the pathway: by sequence model

Sub-pathway: D-glyceraldehyde 3-phosphate from glycerone phosphate
Step 1 of 1: Triosephosphate isomerase, gene tpiA (CGSHiGG_06675), UniProt A5UHG7, EC 5.3.1.1
  D-glyceraldehyde 3-phosphate = dihydroxyacetone phosphate [RHEA:18585]
  Location: Cytoplasm
  Evidence for the pathway: by sequence model

Sub-pathway: pyruvate from D-glyceraldehyde 3-phosphate
Step 2 of 5: Phosphoglycerate kinase, gene pgk (CGSHiGG_05875), UniProt A5UH30, EC 2.7.2.3
  (2R)-3-phosphoglycerate + ATP = (2R)-3-phospho-glyceroyl phosphate + ADP [RHEA:14801]
  Location: Cytoplasm
  Evidence for the pathway: by sequence model
Step 3 of 5: 2,3-bisphosphoglycerate-dependent phosphoglycerate mutase, gene gpmA (CGSHiGG_07280), UniProt A5UHR1, EC 5.4.2.11
  (2R)-2-phosphoglycerate = (2R)-3-phosphoglycerate [RHEA:15901]
  Evidence for the pathway: by sequence model
Step 4 of 5: Enolase, gene eno (CGSHiGG_08225), UniProt A5UI73, EC 4.2.1.11
  (2R)-2-phosphoglycerate = phosphoenolpyruvate + H2O [RHEA:10164]
  Cofactors: Mg(2+)
  Location: Cytoplasm. Secreted. Cell surface
  Function: Catalyzes the reversible conversion of 2-phosphoglycerate (2-PG) into phosphoenolpyruvate (PEP). It is essential for the degradation of carbohydrates via glycolysis.
  Evidence for the pathway: by sequence model
